Pathway figure: Canonical and noncanonical Hippo signaling in the larval wing imaginal disc
Paper: The Hippo paradox: how growth suppression drives tumor growth. Pooja Rai, et al. EMBO Rep. 2026 Jun;27(11). PMC13260456, F1
Text mining of the figure suggests these Homo sapiens genes: NOTUM, SAT1, MTOR, SAT2, WG

Caption: Left: canonical Hippo signaling. When the Hippo pathway is activated in the pouch region of the wing disc, Yorkie (Yki) is inhibited, resulting in derepression of the pro-apoptotic genes reaper, hid, and grim and induction of apoptosis. In this cell-autonomous context, Hippo activation suppresses tissue growth and tumor formation, and no proliferative signals are transmitted to neighboring cells. Right: noncanonical Hippo signaling. Hippo-activated cells located in the hinge/ventral notum region of the wing disc behave as “oncogenic niche cells.” These cells redirect the activity of the initiator caspase Dronc to adopt a non-apoptotic signaling function. In this role, Dronc induces secretion of the mitogens Wingless (Wg) and Spitz (Spi), while the amino acid transporters Sat1 and Sat2 promote metabolic support. These signals activate mTOR signaling in neighboring cells, resulting in non-cell-autonomous proliferation and tumor growth. This model illustrates how a tumor suppressor pathway can paradoxically promote tumor growth through non-cell-autonomous signaling and metabolic coupling
